Regulated operon: ohrB
Organism: Bacillus subtilis 168
Source: DBTBS 4.1

Genes
Genes Synonyms Direction Genome position Function COG ID
ykzA yzzE, ohrB, yzzE + 1381326..1381736

 

Operon evidence: Northern blotting (0.5 kb transcript)
Reference: Volker U, et al. (1998)
Comments: readthrough at this terminator leads to 0.8 kb and 1.4 kb transcripts

Promoters

Binding factor Regulation Location Absolute position Binding seq.(cis-element) Experimental evidence
SigB Promoter -51:+5 1381943..1381998 CTCGGCAAACATAGCATGTTTAAAAAGATCAGAAAGGGAAATATAACAACTAGATA Volker U, et al. (1998): PE HM

Terminator

Terminator sequence Absolute position Position from stop codon Free energy [kcal/mol] Downstream of
ACCGGCATCCTGAGGATTCTCAGGATGTTTTTTGGTGTCGGA
     >>>>>>>>>    <<<<<<<<<
1382438..1382459
702..723
-15.1
ykzA
